DUMP biosynthesis in Micrococcus luteus (strain ATCC 4698 / DSM 20030 / JCM 1464 / CCM 169 / CCUG 5858 / IAM 1056 / NBRC 3333 / NCIMB 9278 / NCTC 2665 / VKM Ac-2230) (Micrococcus lysodeikticus)

Class: Pyrimidine metabolism

Sub-pathway: dUMP from dCTP
Step 1 of 1: dCTP deaminase, dUMP-forming, gene dcd (Mlut_18990), UniProt C5C6P4, EC 3.5.4.30
  dCTP + 2 H2O = dUMP + NH4(+) + diphosphate [RHEA:19205]
  Evidence for the pathway: by sequence model
